MNXR169271: reaction in the MetaNetX namespace

Reaction: a fatty acid (MNXM1371144) + long chain acyl-3-O-[alpha-D-galactosyl-(1->6)-beta-D-galactosyl]-sn-glycerol (MNXM163424) = long chain 1,2-diacyl-3-O-[alpha-D-galactosyl-(1->6)-beta-D-galactosyl]-sn-glycerol (MNXM162681) + H2O (WATER)
Not balanced or not checked.
Compounds:
- a fatty acid (MNXM1371144; chebi:28868), CO2*, charge -1, SMILES [*]C(=O)[O-]
- long chain acyl-3-O-[alpha-D-galactosyl-(1->6)-beta-D-galactosyl]-sn-glycerol (MNXM163424; chebi:90774), C15H26O13*2, charge 0, SMILES [*]OC[C@H](CO[C@@H]1O[C@H](CO[C@H]2O[C@H](CO)[C@H](O)[C@H](O)[C@H]2O)[C@H](O)[C@H](O)[C@H]1O)O[*]
- long chain 1,2-diacyl-3-O-[alpha-D-galactosyl-(1->6)-beta-D-galactosyl]-sn-glycerol (MNXM162681; chebi:90463), C17H26O15*2, charge 0, SMILES [*]C(=O)OC[C@H](CO[C@@H]1O[C@H](CO[C@H]2O[C@H](CO)[C@H](O)[C@H](O)[C@H]2O)[C@H](O)[C@H](O)[C@H]1O)OC([*])=O
- H2O (WATER; mnx:WATER), H2O, charge 0, SMILES [H]O[H]

The same reaction in each source database:
- Rhea 48708: long chain 1,2-diacyl-3-O-[alpha-D-galactosyl-(1->6)-beta-D-galactosyl]-sn-glycerol + H2O = long chain acyl-3-O-[alpha-D-galactosyl-(1->6)-beta-D-galactosyl]-sn-glycerol + a fatty acid + H(+)
